Klra21 (MGI:MGI:2136938)
GO-CAM causal activity model. Organism: Mus musculus.

Annotated activities:
- Klra21 has no recorded biological process [GO_REF:0000015]
- Klra21 has no recorded molecular function [GO_REF:0000015]
Other statements:
- Klra21 (located in plasma membrane) [PMID 11290784]